Regulon: CopR regulon
Organism: Lactobacillus reuteri JCM 1112
Source: RegPrecise 3
Regulator type: Transcription factor
Regulation mode: repressor
Size: 4 genes in 2 operons
Method: comparative genomics reconstruction; positions are relative to the first gene's start codon
Biological process: Copper homeostasis
Effector: Copper ion, (Cu2+)
Regulator family: CopY
Regulator locus tag: LAR_0894
Regulog: CopR - Lactobacillaceae

Regulated operons:
Operon copR
  Site: GAATTTACATGTGTAAACGC at -32 (score 5.1)
  copR (LAR_0894): Copper transport transcriptional regulator CopR, CopY family
Operon copA2-copA3-copA
  Sites: TTGTTGACAACTGTAAACTT at -70 (score 4.6); ATGATTACAATTGTAAACTA at -27 (score 6.4)
  copA2 (LAR_0423): Copper-exporting ATPase (EC 3.6.3.4)
  copA3 (LAR_0424): Copper-exporting ATPase (EC 3.6.3.4)
  copA (LAR_0425): Copper-translocating P-type ATPase (EC 3.6.3.4)
